Drug group: Bexicaserin
KEGG drug group DG03331

[Members]
D13035  Bexicaserin (USAN/INN)
D13036  Bexicaserin hydrochloride (USAN)
